Rap2b (MGI:MGI:1921262)
Organism: Mus musculus
Type: Gene Ontology causal activity model

Annotated activities:
- Rap2b acts causally upstream of or within negative regulation of cell migration [PMID 19061864]
- Rap2b acts causally upstream of or within positive regulation of protein autophosphorylation [PMID 19061864]
- Rap2b has protein domain specific binding; input Rufy3 [PMID 16928684]
Other statements:
- Rap2b (located in cytosol) [PMID 19061864]
- Rap2b (located in membrane) [PMID 19061864]
- Rap2b (located in recycling endosome) [PMID 19061864]